Pathway figure: Proteins significantly altered by torcetrapib associated with insulin sensitivity or pancreatic Beta-cell function
Paper: Improving Assessment of Drug Safety Through Proteomics. Stephen A. Williams, et al. Circulation. 2018 Mar 6;137(10):999-1010. PMC5839936, F3
Candidate Homo sapiens genes, from OCR of the figure and alias matching: ADIPOQ, APOE, CD36, FSTL3, TGFB1, GHR, MMP2, GSK3A, TNFSF12, MAPK8, PRKCQ, AKT1

Caption: Proteins significantly altered by torcetrapib associated with insulin sensitivity or pancreatic β-cell function. Nodes represent gene symbol name, corresponding to protein measured. Degree of intensity of the node color (red) indicates degree of significance of false discovery rate P value. Dashed lines correspond to the implicated function of the given proteins according to the Ingenuity Pathway Analysis knowledge bank. Node shapes denote cytokine (□), growth factor (□), kinase (▽), peptidase (), transmembrane receptor (), transporter (), and other (○). ADIPO1 indicates adiponectin; C1Q, and collagen domain containing; APOE, apolipoprotein E, FSTL3, follistatin-like 3; GHR, growth hormone receptor; MAPK8, mitogen-activated protein kinase-8; MMP2, matrix metalloproteinase-2; PRKCQ, protein kinase Cθ type; TGFB1, transforming growth factor-β1; and TNSFSF12, tumor necrosis factor superfamily member 12. *Given protein was represented in the modified aptamer assay more than once.
